# GguR regulon

Organism: Methylibium petroleiphilum PM1
Source: RegPrecise 3
Regulator type: Transcription factor
Size: 6 genes in 2 operons
Method: comparative genomics reconstruction; positions are relative to the first gene's start codon

Regulated operons:
- gguR. Site: CGGTTGTCATACAACTG at -67 (score 4.9). Genes: gguR (Mpe_A0971): Predicted D-glucarate or D-galactorate utilization regulator, GntR family.
- tctC1-serA-garL-garR-garK. Sites: ATGTTGTACGATGACGT at -84 (score 5.1); ACGATGACGTACAACTA at -77 (score 4.1). Genes: tctC1 (Mpe_A0972): Tripartite tricarboxylate transporter family receptor, putative transporter for uronates; serA (Mpe_A0973): D-3-phosphoglycerate dehydrogenase (EC 1.1.1.95); garL (Mpe_A0974): 2-dehydro-3-deoxyglucarate aldolase (EC 4.1.2.20); garR (Mpe_A0975): 2-hydroxy-3-oxopropionate reductase (EC 1.1.1.60); garK (Mpe_A0976): D-glycerate 2-kinase (EC 2.7.1.-).

Biological process: Glucarate utilization; Galactarate utilization; Galacturonate utilization; Glucuronate utilization
Regulator family: GntR/Others
Regulator locus tag: Mpe_A0971
Regulog: GguR - Comamonadaceae
